Caption: Schematic illustration of cGAMP delivery using liposomes. (A) The structure of liposomal cGAMP. (B) Compared to free cGAMP, liposomal cGAMP improved cellular uptake by antigen-presenting cells due to the benefit of positive charge, and after cell endocytosis, liposomal cGAMP can facilitate cGAMP to release from endosomes to further bind STING located in cytosol, triggering STING signaling pathway. Adapted by permission from [] Copyright 2017, WILEY-VCH Verlag GmbH & Co. KGaA, Weinheim.
Paper: Delivery of nucleic acid therapeutics for cancer immunotherapy. Shurong Zhou, et al. Med Drug Discov. ;6:100023. PMC8320672, F4
Pathway figure: Delivery of nucleic acid therapeutics for cancer immunotherapy
